# ModE regulon

Organism: Pseudomonas putida KT2440
Source: RegPrecise 3
Regulator type: Transcription factor
Regulation mode: repressor (activator)
Size: 3 genes in 1 operons
Method: comparative genomics reconstruction; positions are relative to the first gene's start codon

Regulated operons:
- modA-modB-modC. Site: CGCTATATAGTTAAGGCTATAACG at -46 (score 6.3). Genes: modA (PP3828): Molybdate ABC transporter, substrate-binding protein; modB (PP3829): Molybdate ABC transporter, permease protein; modC (PP3830): Molybdate ABC transporter, ATP-binding protein.

Biological process: Molybdenum homeostasis
Effector: Molybdate
Regulator family: ModE
Regulator locus tag: PP0360
Regulog: ModE - Pseudomonadaceae
